Pathway figure: Expansion of the yeast signaling model using the experiments proposed by MEED
Paper: Elucidating regulatory mechanisms downstream of a signaling pathway using informative experiments. Ewa Szczurek, et al. Mol Syst Biol. 2009;5:287-287. PMC2724975, Figure 4
Text mining of the figure suggests these Homo sapiens genes: PRKACA, PRKACB, PRKAR2A, FUS, SULT1E1, PRKAR2B, PRKACG, SHOX2, PRKAR1A, PRKAR1B

Caption: Expansion of the yeast signaling model using the experiments proposed by MEED. The yeast model is depicted in the center of the figure. The identified modules are presented, with additional dashed edges connecting the regulators in the pathway to their regulatory programs (nodes labeled with regulators and having a boundary color-coded according to their regulation function). The ambiguous modules, highlighted with dashed yellow squares, are presented as gray-filled nodes, labeled with their size and connected by edges to all their matching regulatory program nodes. The two ambiguous modules were subject to an additional MEED iteration, which succeeds to distinguish their regulatory programs using only two additional experiments. Matrices showing the expression measurements of target genes (rows) across the eleven experiments proposed using MEED (columns) are presented only for the modules that contain at least seven genes. The columns of the expression matrices are ordered from left to right according to the order proposed by MEED. For clarity, only subsets of the large Ste12 and Kss1/Fus3 matrices are shown. The predicted profiles appear as separate rows above the matrices. For most modules, the expression profiles agree well with the predicted profiles. Blue arrows exemplify experiments in which majority of the module genes disagree with the predicted profile.
